Caption: Network showing the Pearson correlation for gene transcriptions in the unicellular N2-fixing cyanobacteria Cyanothece sp. ATCC 51142 (Cyanothece), C. watsonii WH 8501 (Crocosphaera), and UCYN-A. Shown here are key genes in major metabolic pathways with distinct diel transcription patterns. The genes are shown as connected if their correlation coefficient for transcription patterns is higher than 0.2. PPP, pentose phosphate pathway; PSI, photosystem I.
Paper: The Transcriptional Cycle Is Suited to Daytime N2 Fixation in the Unicellular Cyanobacterium “Candidatus Atelocyanobacterium thalassa” (UCYN-A). María del Carmen Muñoz-Marín, et al. mBio. 2019 Jan-Feb;10(1):e02495-18. PMC6315102, F4
Pathway figure: Network showing the Pearson correlation for gene transcriptions in the unicellular N2-fixing cyanobacteria Cyanothece sp
